Curated chemical-gene interactions, Comparative Toxicogenomics Database
Organism: Mus musculus

Interactions in context:
- the compound inhibits the reaction [Zymosan results in increased expression of IL1B mRNA] (PMID 18694995)
- the compound inhibits the reaction [Zymosan results in increased expression of IL1B protein] (PMID 18694995)
- the compound inhibits the reaction [Zymosan results in increased expression of IL6 mRNA] (PMID 18694995)
- the compound inhibits the reaction [Zymosan results in increased expression of IL6 protein] (PMID 18694995)
- the compound inhibits the reaction [Zymosan results in increased expression of NOS2 mRNA] (PMID 18694995)
- the compound inhibits the reaction [Zymosan results in increased expression of NOS2 protein] (PMID 18694995)
- the compound inhibits the reaction [Zymosan results in increased expression of TNF mRNA] (PMID 18694995)
- the compound inhibits the reaction [Zymosan results in increased expression of TNF protein] (PMID 18694995)

Compound: diarctigenin (MeSH C532887)
